COL18A1
Organism: Homo sapiens
Identifier: P39060
Protein name: Collagen alpha-1(XVIII) chain

Regulation collected from pathway and interaction resources:
- GPC1 (Glypican-1) acts on COL18A1 [HPMR, HPRD; PMID 11336704]
- GPC4 (Glypican-4) acts on COL18A1 [Cellinker, HPRD; PMID 11336704]
- KDR (Vascular endothelial growth factor receptor 2) acts on COL18A1 [HPRD, PhosphoPoint; PMID 12029087]
- TP53 (Cellular tumor antigen p53) activates COL18A1 [SPIKE, Wang; PMID 18431400]
- Signalling regulators without a cited paper, each activates COL18A1: ESR1, FOXA1 [Wang]
- TP53 (Cellular tumor antigen p53) induces transcription of COL18A1 [DoRothEA-reviews, ExTRI, NTNU.Curated, DoRothEA confidence A; PMID 15958553, 18431400]
- AR (Androgen receptor) regulates transcription of COL18A1 [HTRIdb; PMID 20610535]
- FOXA2 (Hepatocyte nuclear factor 3-beta) induces transcription of COL18A1 [TRRUST, DoRothEA confidence D; PMID 11093745]
- NFIC (Nuclear factor 1 C-type) induces transcription of COL18A1 [RegNetwork, TRED, TRRUST, DoRothEA confidence A; PMID 11093745]
- SP1 (Transcription factor Sp1) induces transcription of COL18A1 [RegNetwork, TRED, TRRUST, DoRothEA confidence A; PMID 11093745]
- Small molecules without a cited paper, each acts on COL18A1: 126941, 2733526 [CancerDrugsDB]
- Binding partners, no direction known: COL18A1 [HINT, IntAct, Lit-BM-17; PMID 11956183, 16269408, 19631658, 20932905, 9724722]; FBLN2 [HPRD, SPIKE; PMID 10544250, 16713569]; NCL [IntAct, Lit-BM-17; PMID 17615292, 19877579]; PCOLCE [IntAct, Lit-BM-17; PMID 24117177]; TECPR1 [SPIKE; PMID 20562859]

Intercellular roles and location: adhesion, ecm, extracellular, intracellular, matrix adhesion, secreted